# Nmt, N-myristoyl transferase (Drosophila melanogaster)

Lipid-related gene in the LIPID MAPS Proteome Database (LMP008958). Gene ID 38909. UniProt O61613.

Synonyms: 153290_at; CG7436; Dmel\CG7436; dNMT; l(3)j1c7; l(3)j1C7; nmt; Nmt1
Alternate names: CG7436-PA; N-myristoyl transferase; Nmt-PA
Map Location: 66B10-66B11
EC Number: 2.3.1.97
Catalytic Activity: Tetradecanoyl-CoA + glycylpeptide = CoA + N- tetradecanoylglycylpeptide.
Function: Adds a myristoyl group to the N-terminal glycine residue of certain cellular proteins.
Similarity: Belongs to the NMT family. {ECO:0000305}.
Subcellular Location: Membrane {ECO:0000269 PubMed:9044045}; Peripheral membrane protein {ECO:0000269 PubMed:9044045}.
GO function: glycylpeptide N-tetradecanoyltransferase activity (ISS)
GO process: dorsal closure (TAS); neurogenesis (IMP); N-terminal protein myristoylation (IDA)
GO component: membrane (IDA)
Domains: Acyl-CoA N-acyltransferase; Myristoyl-CoA:protein N-myristoyltransferase; Myristoyl-CoA:protein N-myristoyltransferase, C-terminal; Myristoyl-CoA:protein N-myristoyltransferase, N-terminal; Myristoyl-CoA:protein N-myristoyltransferase, conserved site